Ortholog: zinc finger protein 385A
KEGG ortholog K26543
Symbol: ZNF385A, HZF

## Pathways
  p53 signaling pathway (map04115)

## Genes in model organisms
  Homo sapiens (human): ZNF385A
  Mus musculus (house mouse): Zfp385a
  Rattus norvegicus (rat): Zfp385a
  Danio rerio (zebrafish): znf385a
